EC 5.3.1.36: D-apiose isomerase (BRENDA)
MetaCyc pathways: D-apiose degradation I

Protein:
- apsI (Q6D5T7); Pectobacterium atrosepticum, Pectobacterium atrosepticum SCRI 1043 [Carter 2018]

Natural substrates and products:
- D-apiose <=> apulose (the enzyme is involved in the catabolic pathways for D-apiose); Pectobacterium atrosepticum, Pectobacterium atrosepticum SCRI 1043 [Carter 2018]

Substrates and products:
- D-apiose <=> apulose (apulose i.e. 1,3,4-trihydroxy-3-(hydroxymethyl)butan-2-one); Pectobacterium atrosepticum, Pectobacterium atrosepticum SCRI 1043 [Carter 2018]

References:
[Carter 2018] Carter, M.; Zhang, X.; Huang, H.; Bouvier, J.; Francisco, B.; Vetting, M.; Al-Obaidi, N.; Bonanno, J.; Ghosh, A.; Zallot, R.; Andersen, H.; Almo, S.; Gerlt, J. Functional assignment of multiple catabolic pathways for D-apiose article (2018), Nat. Chem. Biol., 14, 696-705 .